Pathway figure: Highest scoring upregulated network: Cellular Assembly
Paper: Detection of Structural and Metabolic Changes in Traumatically Injured Hippocampus by Quantitative Differential Proteomics. Ping Wu, et al. J Neurotrauma. 2013 May 1;30(9):775-788. PMC3941921, F2
Possible Homo sapiens genes, matched automatically to the figure's text: NEFH, NEFM, NEFL, INA, PLEC, PRPH, VIM, SYN1, LMNA, ERMN, MAP2, MYH9

Caption: Highest scoring upregulated network: Cellular Assembly. Ingenuity Pathway Analysis of upregulated proteins shows extensive dysregulation of cytoskeletal proteins in traumatic brain injury (TBI). All listed proteins are significantly changed by TBI compared to sham controls (p≤0.05 by Benjamini-Hochberg rank-sum statistical analysis). Lines between proteins represent relationships derived from the IPA Network Explorer and Canonical Pathways in the Ingenuity Knowledge Base (ERMA, ermin; INA, alpha internexin; LMNA, lamin-A; MAP2, microtubule associated protein 2; MYH9, myosin-9; MYH10, myosin-10; NEFH, NEFM, NEFL, neurofilaments heavy, medium, and light; PLEC, plektin-1; PRPH, peripherin; SPTAN1, spectrin alpha chain, brain; SYN1, synapsin-1; VIM, vimentin);
